MNXR156307: Exchange of 18 Hydroxy Arachidonic Acid

Reaction: (18R)-hydroxy-(5Z,8Z,11Z,14Z)-eicosatetraenoate (MNXM14054) [side 1] = (18R)-hydroxy-(5Z,8Z,11Z,14Z)-eicosatetraenoate (MNXM14054) [side 2]
Mass and charge balanced. Transport between compartments.
Compounds:
- (18R)-hydroxy-(5Z,8Z,11Z,14Z)-eicosatetraenoate (MNXM14054; chebi:90790), C20H31O3, charge -1, SMILES CC[C@@H](O)CC/C=C\C/C=C\C/C=C\C/C=C\CCCC(=O)[O-]

The same reaction in each source database:
- BiGG EX_18harachd_e (Exchange of 18 Hydroxy Arachidonic Acid): 18 hydroxy arachidonic acid [model boundary] = 18 hydroxy arachidonic acid [extracellular]
